Increased, secretion of proinflammatory mediators leads to Increased, recruitment of inflammatory cells
Key event relationship 1703, AOP-Wiki
Upstream event: Increased, secretion of proinflammatory mediators
Downstream event: Increased, recruitment of inflammatory cells

Part of:
- Substance interaction with the pulmonary resident cell membrane components leading to pulmonary fibrosis (AOP 173)
- Decreased fibrinolysis and activated bradykinin system leading to hyperinflammation (AOP 392)
- Frustrated phagocytosis leads to malignant mesothelioma (AOP 409)
- Interaction with lung resident cell membrane components leads to lung cancer (AOP 451)
- Binding of SARS-CoV-2 to ACE2 leads to hyperinflammation (via cell death) (AOP 468)

Description:
Pro-inflammatory mediators are the chemical and biological molecules that initiate and regulate inflammatory reactions. They are secreted following inflammation or exposure to an inflammogen. Commonly measured pro-inflammatory mediators include Interleukin (IL)-1 family cytokines, IL-4, IL-5, IL-6, Tumor necrosis factor alpha (TNF-α), Interferon gamma (IFN-γ) (KE1496)
Proinflammatory mediator increase is caused when there’s increased inflammation. This can be found in many ways, including bradykinin system activation or hypofibrinolysis (Hofman et al., 2016). With more proinflammatory mediators, this causes increased signaling from proinflammatory cytokines, which promotes leukocyte recruitment, which will differentiate into proinflammatory cells (Villeneuve et al., 2018). Increased proinflammatory mediators means this process happens more, which means increase recruitment of inflammatory cells.

Biological plausibility:
The biological plausibility of this KER is high. There are very well established functional relationships between the secreted signalling molecules and the chemotactic effects on pro-inflammatory cells (Harris, 1954; Petri and Sanz 2018).
Increased proinflammatory mediators means more pro-inflammatory cytokines, chemokines, vasoactive amines, and lipid mediators (Villeneuve et al., 2018). Increased signaling from these Cytokines and Chemokines promote leukocyte recruitment to areas of infection, including monocytes and neutrophils (Khatri et al., 2017; Leick et al., 2014; Marchini et al., 2016). The leukocytes will differentiate into mature pro-inflammatory cells, in response to mediators they encounter in the local tissue microenvironment (Villeneuve et al., 2018). With higher levels of leukocytes from increased pro-inflammatory mediators, it causes an increase in pro-inflammatory cells (Libby, 2015).

Empirical evidence:
The empirical support for this KER is moderate. There are many studies which show temporal and dose-dependent recruitment of immune cells following increases in pro-inflammatory mediators. However, these mediators exhibit pleiotropy, and knockdown or knockout of a single pathway or mediator can result in compensation and recruitment of immune cells at a later time, as is seen in Nikota et al.,. 2017. (Chen et al., 2016; Nikota et al., 2017; Schremmer et al., 2016) (Additional studies available in Table 1).
Dose-Response Evidence:
Many studies provide dose-response evidence of this KER. For example, in vitro and in vivo studies testing stressors at different doses/concentrations have demonstrated a dose-response relationship; at the higher dose of the stressor, the pro-inflammatory mediators increased, leading to an increase of pro-inflammatory cell recruitment.
Ma et al. (2016) studied inflammatory responses in male BALB/c mice exposed to multi-walled carbon nanotubes (MWCNTs) administered intravenously at different doses (0.5-4 mg/kg) for 2 days. A dose-dependent relationship was found between the levels of the inflammatory mediators IL-6 and TNF-α and the MWCNT dose. At the highest dose, 4 mg/Kg, white blood cells, lymphocytes, and neutrophils levels increased.
Porter et al. (2020) have demonstrated that MWCNTs caused dose-dependent and time-dependent pulmonary inflammation in male C57BL/6J mice. Animals received a single dose of 2.5, 10, or 40 µg/mouse. At 40 µg/mouse, IL-1β and IL-18 increased at one day post-exposure. Moreover, polymorphonuclear leukocytes increased on day 1, and after 7 days the number of inflammatory cells was higher.
Zinc oxide (ZnO) nanoparticles (NPs) can induce metal fume fever and acute inflammation. Female C57BL/6J mice were intratracheally instilled once at 11, 33, and 100 µg/kg with coated ZnO NPs. Inflammatory responses were evaluated after 1, 3, and 28 days of exposure. An increase in Serum Amyloid A3 (Saa3) mRNA in lung tissue was observed at 33 and 100 µg/kg. Neutrophils accumulated in bronchoalveolar lavage fluid (BALF) after 28 days of exposure in a dose-dependent manner (Hadrup et al., 2019).
Polyhexamethylene guanidine phosphate (PHMG-P) is used as a disinfectant. PHMG-P at 0.3, 0.9, and 1.5 mg/kg was instilled into the lungs of mice. At 7- and 14-days post-exposure an increase in the levels of pro-inflammatory markers (IL-1β, IL-6, and C-X-C motif chemokine ligand [CXCL]1) and an increase in mRNA levels of Monocyte chemoattractant protein (MCP)1, Matrix metalloproteinase (MMP)2, and MMP12 was seen. Moreover, on day 7, neutrophils were recruited to the inflamed site. These changes were observed in a dose-response manner (Song et al., 2014).
Bourdon et al. 2012 evaluated the toxicity of carbon black nanoparticles (CBNPs) in mouse lung and liver. C57BL/6 mice were exposed to Printex 90 CBNPs with 0.018, 0.054, or 0.162 mg, and after 1, 3, and 28 days of the single instillation, BALF was analyzed. Polymorphonuclear cell counts in BALF increased in a dose-dependent manner with the strongest recruitment 1- and 3-days post-exposure and remained elevated at day 28. CBNPs also increased the expression of Saa3 mRNA levels in lung tissue on days 1, 3, and 28 in a dose-dependent manner. Although this response decreased over time, the expression of Saa3 mRNA increased at all time points, which indicates a persistent acute phase response.
A study evaluated the mechanisms of toxicity after exposure to particulate matter (PM2.5) in a tri-culture system: A549 cells (alveolar epithelial cells) and THP-1 differentiated macrophages in the apical chamber; meanwhile, EA.hy926 endothelial cells were cultured in the basolateral chamber. The system was exposed to PM2.5 at three different concentrations 20, 60, and 180 µg/ml for 24 h. An increase in the pro-inflammatory mediators IL-6, IL-8, and TNF-α was observed, as well an increase in mRNA expression of MMP9, Intercellular adhesion molecule 1 (ICAM-1), and caveolin 1 (CAV-1). These genes are involved in the movement and recruitment of leukocytes in sites of inflammation. Changes were observed in a concentration-dependent manner (Wang et al., 2019).
In another study, female C57BL/6 mice were exposed to 18, 54, or 162 µg of MWCNT/mouse via single intratracheal instillation. An increased gene expression of Cxcl1, IL-6, Metallothionein-2 (Mt2), Saa1, and Saa2 was observed in a dose-dependent manner at 24 h post-exposure. Moreover, an increase in the recruitment of pro-inflammatory cells was observed in a dose-dependent manner (Poulsen et al., 2013).
Temporal Evidence:
There is significant evidence of the temporal relationship between the two KES. In vitro and in vivo studies have demonstrated that pro-inflammatory mediators (Event 1496) increased prior to the recruitment of pro-inflammatory cells (Event 1497).
Female C57BL/6J mice were exposed to carbon NPs at 20 µg/mouse via intratracheal instillation. An increase in the levels of cytokines CXCL1, CXCL2, and CXCL5 at 3 h post-exposure was observed, with peaks after 12 and 18 h post-exposure. These pro-inflammatory mediators preceded neutrophil recruitment (12 and 24 h post-exposure) (Chen et al., 2016). Alveolar macrophages (AM) were isolated from lungs 3 to 12 h after instillation, but they did not show a pro-inflammatory response. The authors suggest that AM are not involved in the initiation of the inflammatory response. Meanwhile, alveolar epithelial type II cells induced the highest CXCL levels and acute neutrophilic inflammation.
Nickel oxide (NiO) NPs intratracheally instilled at one single dose 200 cm2/rat into female Wistar rats induced an increase of pro-inflammatory cytokines in BALF, at 24 and 74 h for Cytokine-Induced neutrophil chemoattractant 3 (CINC-3) and eotaxin, respectively. At 24 h and 48 h, neutrophils were observed, and after 72 h, the levels of neutrophils, eosinophils, and macrophages increased (Lee et al., 2016).
Porter et al. (2002) have shown pulmonary inflammation in rats exposed to crystalline silica aerosol at a concentration of 15 mg/m3 (6h/day, 5 days/week) for 116 days. Lung disease was linked to TNF-α and IL-10 production in a timely response (10-116 days). The number of polymorphonuclear cells in the BALF increased progressively from day 41 - 116.
One study has demonstrated a dose-response and temporal relationship for these two KEs (Patowary et al., 2020). Female Wistar rats were exposed to oleoresin capsicum sprays at 2, 6, and 10%, and after 1, 3, and 24 h post-exposure, blood cell and BALF cytokines were evaluated. The pro-inflammatory cytokine TNF-α increased in a dose-dependent manner, and polymorphonuclear cells increased in a time-dependent manner.
Schremmer et al. (2016) have reported the time course of chemotaxis in vitro in response to the challenge of biopersistent particles and their relation to inflammatory mediators. NR8383 rat alveolar macrophages were challenged with different types of particles for 1, 4, and 16 h. The cell supernatants obtained from different time points were used to evaluate the chemotaxis of unexposed NR8383 macrophages. They found that nanosized silica at 16 µg/cm2 induced an elevated transcription of C-C motif chemokine ligand (CCL)4, CXCL1, CXCL3, and TNF-α in a time-dependent manner. The pro-inflammatory cytokines present in the supernatants induced chemotaxis of unexposed macrophages at 4 and 16 h post-exposure.
Husain et al. (2015) found increased expression of genes related to chemotactic recruitment of pro-inflammatory cells at 3 h and 1 day after exposure to 162 µg/mouse CBNPs in female C57BL/6 mice. They observed an increase in the gene expression of pro-inflammatory mediators at day 1 (CXCL2, Ccl2), day 3 (IL-17, IL-33), day 14 (Cd2), and day 42 (Cxcl) post-exposure. The KE2 (Event 1497) increased over time with the maximum levels of neutrophils, macrophages, eosinophils, and lymphocytes at 4- and 5-days post-exposure. This response suggests chronic inflammation occurs because of an incomplete resolution of acute inflammation.
Rahman et al. (2017) evaluated whether different titanium dioxide (TiO2) NPs induce lung inflammation. C57BL/6 mice were exposed to 18, 54, 162, or 486 µg/mouse of TiO2 NPs via single intratracheal instillation. At 1-day post-exposure, gene expression analysis showed more changes in genes associated with inflammation and fibrosis. Moreover, after 1- and 28 days post-exposure, an increase in cell counts in BALF was observed in a dose-dependent manner.
Ho et al. (2013) evaluated the inflammatory response in mice exposed to coated quantum dots, cadmium-based NPs, (QD705-poly(ethylene glycol[PEG], QD705-COOH) at 12 or 60 µg/mouse. At 2-, 17- and 90-days post-exposure, an increase in the level of TNF-α, IL-1b, IL-6, CXCL1, CCL2, CCL1, CCL17, and CXCL13 mRNA levels in lungs was observed and the amount of polymorphonuclear cells in BALF increased in a dose-dependent manner at day 7 post-exposure. The inflammatory response increased on days 2 and 17, but on day 90 decreased. QD705-COOH induced granulomas persistently presented from 2 to 90 days.
Morimoto et al. (2010) examined the different kinds of cytokines related to lung inflammation by NiO exposure. Rats were intratracheally exposed to 0.33 mg/Kg and 0.66 mg/kg NiO NPs and were sacrificed at day 3, after 1 week, 1, 3, and 6 months post-exposure. Infiltration of alveolar macrophages in lung tissue and BALF was observed from day 3 to 3 months post-exposure, with higher levels after 1 and 3 months. Before the recruitment of inflammatory cells, an increase in the level of pro-inflammatory cells such as MCP-1 and IL-1β in BALF was observed. NiO NPs induced a persistent inflammatory effect.
Kamata et al. (2011) studied the impact of CBNPs on susceptible subjects with predisposing lung disease and the effects of nanoparticles on inflammation and fibrotic changes. To achieve this goal, female C57BL/6J mice were intratracheally administered with bleomycin 20 µg/mouse and CBNPs 10 µg/mouse. Evaluations were performed post-exposure at different time points. An increase of IL-6 and CCL2 in BALF was observed at days 2 and 7. After 7- and 14 days, a recruitment of pro-inflammatory cells was observed. Oxidant injury (evaluated as nitrotyrosine expression) was observed after 7 days and 14 days. The levels of Transforming growth factor beta (TGF-β) increased over time with the highest level at day 14. Finally, they observed an increase in lung collagen deposition and a decrease in lung compliance at day 21.

Uncertainties and inconsistencies:
Attenuation or complete abrogation of KE1 (KE1496) and KE2 (KE1497) following inflammogenic stimuli is observed in rodents lacking functional Interleukin 1 receptor type 1 (IL-1R1) or other cell surface receptors that engage innate immune response upon stimulation (Gasse et al., 2007; Halappanavar et al., 2013). However, following exposure to MWCNTs, it has been shown that absence of IL-1R1 signalling is compensated for eventually and neutrophil influx is observed at a later post-exposure time point (Nikota et al., 2017). In another study, acute neutrophilic inflammation induced by MWCNTs was suppressed at 24 h in mice deficient in IL-1R1 signalling; however, these mice showed exacerbated neutrophilic influx and fibrotic response at 28 days post-exposure (Girtsman et al., 2014). The early defence mechanisms involving damage-associated molecular patterns is fundamental for survival, which may necessitate activation of compensatory signalling pathways. As a result, inhibition of a single biological pathway mediated by an individual cell surface receptor may not be sufficient to completely abrogate the lung inflammatory response. Forced suppression of pro-inflammatory and immune responses early after exposure to substances that cannot be effectively cleared from lungs, may enhance the injury and initiate other pathways leading to exacerbated response.
Most of the studies evaluate one dose at different time points or one-time point at different concentrations. Moreover, some studies have demonstrated that a stressor can lead to the recruitment of pro-inflammatory cells, but the presence of pro-inflammatory mediators was not determined (Westphal et al., 2015).
Recruitment of pro-inflammatory cells is a key event that is complicated to replicate in vitro conditions as cell migration is induced by cooperative chemotactic mediators (Gouwy et al., 2015) which are produced and released from different cells. Therefore, more kinetics studies in co-culture techniques are needed to fill this gap.

Known modulating factors:
Modulating Factor (MF) | MF Specification | Effect(s) on the KER | Reference(s)
| | |
Air pollution | | Air pollution primes immunity; increases the levels of circulating IL-1β, IL-6 and TNF-α; impairs the normal functions of macrophages and alveolar cells. Exposure to particulate air pollution, such as PM2.5, is associated with pulmonary inflammation [1,2]. Both short term and chronic exposures to fine particulate matter (PM) have been shown to increase levels of circulating IL-1β, IL-6 and TNF-α [3-5]. Air pollution works as a priming factor that exacerbates the inflammatory phenotype of COVID-19 and further dysregulates immune cell activity. Dysregulation of the immune cell functions, on the other hand, plays a role in tissue damage and the ability of the immune system to fight pathogens, which increases the susceptibility to concomitant bacterial superinfection, for instance [6-9]. | [1] Zhao et al., 2013 [2] Jia et al., 2021 [3] Tsai et al., 2012 [4] Ljungman et al., 2009 [5] Kido et al., 2011 [6] Knoll et al., 2021 [7] Glencross et al., 2020 [8] Yamasaki and Eeden, 2018 9) Signorini et al., 2018
Chemicals (weak evidence) | Per- and polyfluoroalkyl substances (PFAS) (Perfluorooctane sulfonate [PFOS], perfluorooctanoic acid [PFOA], perfluorobutane sulfonic acid [PFBS], perfluorooctane sulfonamide [PFOSA], and perfluorodecanoic acid [PFDA]) | Several in vitro studies in human-derived cells have shown that PFAS can modify the secretion of pro-inflammatory mediators in a dose-dependent manner [1]. PFOS exposure significantly induced IL-1 IL-4, IL-6, and IL-8 in human lymphocytes and reduced chemokines CXCL8 and CXCL10 secretion in human bronchial epithelial cells while increasing of IL-1α release [2]; both PFOS and PFOA enhanced IL-1β release in response to Poly I:C [3]; PFOS, PFOA, PFBS, PFOSA, and PFDA exposure decreased PHA-induced release of IL-4, IL-10, and IL-6 and PFOS, PFOSA, and PFDA decreased IFN-γ release in human leukocytes with PFOS as a more potent inhibitor of cytokine production than other PFAS, and leukocytes obtained from female donors appeared to be more sensitive to the in vitro immunomodulating effects of PFAS, compared to leukocytes from male donors [4]. In a rat study exposed to PFOS, increased serum levels of TNF-α and IL-6 were observed. Kupffer cells exposed to PFOS showed cell activation, which was mostly inhibited by anti-TNF-α or anti-IL-6 treatment. Moreover, NF-κB inhibitor and JNK inhibitor significantly inhibited the production of IL-6 [5,6]. | [1] Tian et al., 2021 [2] Li et al., 2020 [3] Sørli et al., 2020 [4] Corsini et al., 2012 [5] Han et al., 2018 [6] EFSA CONTAM Panel, 2020 |
Sex | Female sex (XX chromosomes) | Females produce higher amounts of the antiviral infection cytokine IFN-α than men [1]. Estrogens are critical regulators of gene expression and functions in innate immune cells, including monocytes, macrophages, and dendritic cells, as well as lymphocytes such as T helper 1/2 (TH1/2) cells, regulatory T-cells (Treg cells), and B cells. One of the major forms of estrogen, estradiol, has been shown to dampen the production of excessive innate inflammatory cytokines by monocytes and macrophages [2]. In the presence of progesterone, CD4+ Th cells skew from Th-1 to Th-2 in the production of anti-inflammatory cytokines, specifically IL-4 and IL-10 [3]. The cellular types involved in male and female immune responses to SARS-CoV-2 are distinct and immune response in females is enriched with activated T-cells [1]. In lactating women, higher SARS-CoV-2 reactive memory B-cells and antibody titers have been associated with the hormone prolactin [4]. Poor T-cell response to SARS-CoV-2 correlates with worse disease progression in female patients. | [1] Takahashi et al., 2020 [2] Scully et al., 2020 [3] Mauvais-Jarvis et al., 2020 [4] Gonçalves et al., 2021
Male sex (XY chromosomes) | Males display a higher innate immune response to SARS-CoV-2 than females, which conditions their cytokine profile. Men have higher levels of the innate immune cytokines IL-8 and IL-18 in circulation [1]. Moreover, elderly men in particular display autoantibodies against IFN-α more frequently [5]. The cellular types involved in male and female immune responses to SARS-CoV-2 are distinct. Men display higher circulating levels of non-classical monocytes [1]. Higher innate immune activation in men leads to higher plasma levels of the inflammatory cytokines IFN-α [6], IL-8 and IL-18 [1], driving hyperinflammation and more pronounced lymphopenia in males. | [5] Bastard et al., 2020 [6] Agrawal et al., 2021
Age | Old people | During aging, a subclinical chronic inflammatory response develops leading to an immune senescent state, where pathogen protective immune responses are impaired, but the production of inflammatory cytokines, such as IL-6, is increased. This process is called inflammaging. The persistent IL-6 elevation can induce lung tissue inflammation and mortality. The rate of inflammaging is higher in men and accelerated inflammaging is believed to worsen COVID-19 outcomes [1]. The chronic inflammatory status is associated with a dramatic depletion of B lymphocyte-driven acquired immunity. Aging also attenuates the upregulation of co-stimulatory molecules critical for T-cell priming and reduces antiviral IFN production by alveolar macrophages and dendritic cells in response to infection with the influenza virus [2]. | [1] Bonafè et al., 2020 [2] Kovacs et al., 2017
Lipids | Atherogenic dyslipidemia | Lipids impact innate and adaptive immune responses [1,2]. In COVID-19. The atherogenic dyslipidemia associated with COVID-19 severity (high tryglycerides and low total, low density lipoprotein and high density lipoprotein cholesterol) was inversely correlated with inflammatory biomarkers such as increased levels of serum C-reactive protein (CRP), IL-6, IL-8, and IL-10 [3,4]. | [1] Hubler and Kennedy, 2016 [2] Bernardi et al., 2018 [3] Henry et al., 2021 [4] Caterino et al., 2021 [5] Hubler and Kennedy, 2016 [6] Winer et al., 2009 [7] Im et al., 2011 [8] Muscogiuri et al., 2020
Obesity | In obesity, immune cells interact with various classes of lipids, which can control the plasticity of macrophages and T lymphocytes. In COVID-19. Altered lipid homeostasis is associated with severe COVID-19 outcomes and, at the same time, with chronic inflammation and inflammatory polarization of macrophages and T lymphocytes [5]. Th1 lymphocytes are more prevalent in adipose tissue of obese patients [6]. In the same way, Th1 lymphocytes are elevated in visceral fat [6]. Both macrophages and T lymphocytes interact with lipids that influence their proliferation, differentiation, polarization [7] and transcriptional regulation, which is tightly controlled by Sterol regulatory element-binding protein (SREBP) and Liver X receptors (LXRs), expressed in macrophages and known regulators of cytokine release. Adipose tissue produces many pro-inflammatory adipokines and cytokines, which lead to low-grade inflammation and the recruitment of immune cells which may clarify the connection between obesity and COVID-19 severity [8].
Gut microbiota | Gut dysbiosis (alteration of gut microbiota) | The gut microbiota is increasingly acknowledged to play a central role in human health and disease, notably by shaping the immune response. Notably some bacteria living in the gut produce short-chain fatty acids (SCFA), recognized as mediators of the intestinal inflammatory response [1]. SCFAs modulate inflammation by regulating immune cell cytokine production such as TNF-α, IL-12, IL-6 [2]. For example, butyrate decreased the lipopolysaccharide (LPS)-induced TNF-α expression in monocytes [4] and activated Treg cells, blocking an excessive inflammatory response [1,3]. In COVID-19. In a COVID-19 cohort, the depletion of several bacterial species (B. adolescentis, E. rectale and F. prausnitzii, known to play immunomodulatory roles in the human gastrointestinal system) was linked to increased plasma concentrations of TNF-α, CXCL10, CCL2 and IL-10 [4]. Conversely, two species enriched in the COVID-19 cohort, B. dorei and Akkermansia muciniphila, were positively correlated with IL-1β, IL-6 and CXCL8. Using a machine learning model [5], it was reported that the disruption of gut microbiota significantly correlated with pro-inflammatory cytokines and may predispose normal individuals to severe COVID-19. Decreases in the abundance of butyrate-producing bacteria and a decline in SCFA were observed in severe COVID-19 [4,6,7,8]. Reduced relative proportion of bacteria producing SCFA was observed in Syrian hamsters infected with SARS-CoV-2, compared to non-infected controls, with a transient decrease in systemic SCFA amounts [9]. However, SCFA supplementation in hamsters during infection had no effect on inflammatory parameters. Targeted analysis of fecal metabolites showed significantly lower fecal concentrations of SCFAs in COVID-19 patients, which correlated with disease severity and increased plasma concentrations of CXCL-10 and CRP [10]. | [1] Yoo et al., 2020 [2] Vinolo et al., 2011 [3] Atarashi et al., 2013 [4] Yeo et al., 2021 [5] Gou et al., 2021 [6] Zuo et al., 2020 [7] Gu et al., 2020 [8] Grenga et al., 2022 [9] Sencio et al., 2022 [10] Zhang et al., 2022
Vitamin D (low evidence) | Vitamin D deficiency | There is a complex interplay between vitamin D and the immune response to viral infections. Low vitamin D status is proposed to induce upregulation of the TNF-α and downstream of Nuclear Factor Kappa B Subunit 1 (NF–κB1) signaling pathway, which regulates inflammatory reactions toward viral infection in macrophages [1,2]. Vitamin D was shown as a potent suppressor of IFN-γ mediated macrophages response, preventing the release of inflammatory cytokines and chemokines [3]. Thus, release of pro-inflammatory cytokines might be exacerbated in COVID-19 patients with vitamin D deficiency [4]. | [1] Hassan et al., 2022 [2] Książek et al., 2021 [3] Helming et al., 2005 [4] Munshi et al., 2021
Genetic factors | | The inflammatory response manifested by increased cytokine levels results in inhibition of heme oxygenase (HO-1), with a subsequent loss of cytoprotection. In the 50-non-coding regions of the HO-1 gene, there are two polymorphic sites, namely the (GT)n dinucleotide and T (-413) A sites, which regulate the transcriptional activity of HO-1. These polymorphisms have been shown to be associated with the occurrence and progression of numerous diseases, including COVID-19 [1]. The timing of the IFN response to SARS-CoV-2 infection can vary with viral load and genetic differences in host response. When the viral load is low, IFN responses are engaged and contribute to viral clearance, resulting in mild infection. When viral load is high and/or genetic factors slow antiviral responses, virus replication can delay the IFN response and cytokine storm can occur before adaptive responses clear the virus, resulting in severe disease including multisystem inflammatory syndrome in Children (MIS-C) [2]. | [1] Singh et al., 2020 [2] Rowley, 2020
Therapeutic intervention against COVID-19 | Tocilizumab and Sarilumab | Are anti-IL-6 receptor monoclonal antibodies, which reduce inflammation [1] by attaching to the IL-6 receptor (as IL-6 receptor inhibitors) [2]. Tocilizumab, a biological drug approved for rheumatoid arthritis, is currently being evaluated for its efficacy against the effects of systemic IL-6 elevation (ClinicalTrial.gov accessed on March 2022, NCT04317092, NCT04320615, NCT04306705) [3]. | [1] WHO, 2021. [2] European Medicines Agency, 2021 [3] Bonafè et al., 2020
Baricitinib | Is an immunosuppressant that blocks the action of enzymes known as Janus kinases (JK), which play an important role in inflammatory processes (JAK inhibitor) [1–4]. | [1] Jorgensen et al., 2020 [2] Bekerman et al., 2017 [3] Neveu et al., 2015 [4] Richardson et al., 2020
Low molecular weight heparins (LMWHs) | Have anti-inflammatory effects by blocking pro-inflammatory mediators (TNF-α, IL-6 and Leukotriene [LTB4]) [1]. | [1] Buijsers et al., 2020
Pre-existing heart failure | | Dysregulation of renin angiotensin system due to pre-existing heart failure can have detrimental inflammatory effects both locally (in the heart) and systematically. The Angiotensin converting enzyme 2 (ACE2)/Angiotensin (Ang) (1-7) pathway is associated with the attenuation of a wide range of pro-inflammatory cytokines and chemokines, such as IL-1, IL-5, IL-6, IL-12, CCL2, TNF-α and MCP-1 [1]. | [1] Rodrigues Prestes et al., 2017.
Diet | Dietary elements linked to pro-inflammatorymediators | High-fat diets have been linked—in multiple studies—to promote an “inflammatory status” in the gut and subsequently other organs [1]. Compounds found in many plant foods may affect COVID-19 prognosis by blocking inflammatory mediators and pathways. Bousquet et al. [2,3] identified bioactive compounds contained in spices and fermented vegetables, including capsaicin, cinnamaldehyde, curcumin, genistein, gingerol, mustard oil, piperine, wasabi, and sulforaphane, that upregulate the signaling of nuclear factor (erythroid-derived 2)-like 2 (Nrf2), a potent endogenous antioxidant which blocks oxidative stress from the Angiotensin type I receptor (AT1R) axis, inhibits overproduction of proinflammatory cytokines and chemokines (including IL-6), and limits the activation of NF-κB. There is some in vitro evidence that Lactobacillus, found in many fermented foods, works through the same mechanism [4]. Finally, naringin, a compound found in citrus fruits, reduced LPS-induced IL-6 expression levels in vitro [5]. | [1] Duan et al., 2018 [2] Bousquet et al., 2021a [3] Bousquet et al., 2020 [4] Bousquet et al., 2021b [5] Liu et al., 2022

Quantitative understanding:
A majority of the in vivo studies are conducted with only one dose and thus, it is difficult to derive quantitative dose-response relationships based on the existing data. However, it is clear from the studies referenced above that greater concentrations or doses of pro-fibrotic substances results in higher release of alarmins, and consequently, higher pro-inflammatory signalling. The above studies also demonstrate strong temporal relationships between the individual KEs.

Feedback loops:
Activated pro-inflammatory cells secrete pro-inflammatory mediators, and those mediators' goal is to cause signalling and response, which can lead to chronic inflammation (KE1497). Chronic inflammation means proinflammatory mediators increase and increased recruitment of inflammatory cells acts in a positive feedback loop, which continues a pro-inflammatory environment.

References:
-
Agrawal S, Salazar J, Tran TM, Agrawal A. Sex-Related Differences in Innate and Adaptive Immune Responses to SARS-CoV-2. Front Immunol. 2021 Oct 20;12:739757. doi: 10.3389/fimmu.2021.739757.
-
Atarashi K, Tanoue T, Oshima K, Suda W, Nagano Y, Nishikawa H, Fukuda S, Saito T, Narushima S, Hase K, Kim S, Fritz JV, Wilmes P, Ueha S, Matsushima K, Ohno H, Olle B, Sakaguchi S, Taniguchi T, Morita H, Hattori M, Honda K. Treg induction by a rationally selected mixture of Clostridia strains from the human microbiota. Nature. 2013 Aug 8;500(7461):232-6. doi: 10.1038/nature12331.
-
Bastard P, Rosen LB, Zhang Q, Michailidis E, Hoffmann HH, Zhang Y, Dorgham K, Philippot Q, Rosain J, Béziat V, Manry J, Shaw E, Haljasmägi L, Peterson P, Lorenzo L, Bizien L, Trouillet-Assant S, Dobbs K, de Jesus AA, Belot A, Kallaste A, Catherinot E, Tandjaoui-Lambiotte Y, Le Pen J, Kerner G, Bigio B, Seeleuthner Y, Yang R, Bolze A, Spaan AN, Delmonte OM, Abers MS, Aiuti A, Casari G, Lampasona V, Piemonti L, Ciceri F, Bilguvar K, Lifton RP, Vasse M, Smadja DM, Migaud M, Hadjadj J, Terrier B, Duffy D, Quintana-Murci L, van de Beek D, Roussel L, Vinh DC, Tangye SG, Haerynck F, Dalmau D, Martinez-Picado J, Brodin P, Nussenzweig MC, Boisson-Dupuis S, Rodríguez-Gallego C, Vogt G, Mogensen TH, Oler AJ, Gu J, Burbelo PD, Cohen JI, Biondi A, Bettini LR, D'Angio M, Bonfanti P, Rossignol P, Mayaux J, Rieux-Laucat F, Husebye ES, Fusco F, Ursini MV, Imberti L, Sottini A, Paghera S, Quiros-Roldan E, Rossi C, Castagnoli R, Montagna D, Licari A, Marseglia GL, Duval X, Ghosn J; HGID Lab; NIAID-USUHS Immune Response to COVID Group; COVID Clinicians; COVID-STORM Clinicians; Imagine COVID Group; French COVID Cohort Study Group; Milieu Intérieur Consortium; CoV-Contact Cohort; Amsterdam UMC Covid-19 Biobank; COVID Human Genetic Effort; Tsang JS, Goldbach-Mansky R, Kisand K, Lionakis MS, Puel A, Zhang SY, Holland SM, Gorochov G, Jouanguy E, Rice CM, Cobat A, Notarangelo LD, Abel L, Su HC, Casanova JL. Autoantibodies against type I IFNs in patients with life-threatening COVID-19. Science. 2020 Oct 23;370(6515):eabd4585. doi: 10.1126/science.abd4585.
-
Bekerman E, Neveu G, Shulla A, Brannan J, Pu SY, Wang S, Xiao F, Barouch-Bentov R, Bakken RR, Mateo R, Govero J, Nagamine CM, Diamond MS, De Jonghe S, Herdewijn P, Dye JM, Randall G, Einav S. Anticancer kinase inhibitors impair intracellular viral trafficking and exert broad-spectrum antiviral effects. J Clin Invest. 2017 Apr 3;127(4):1338-1352. doi: 10.1172/JCI89857.
-
Bernardi S, Marcuzzi A, Piscianz E, Tommasini A, Fabris B. The Complex Interplay between Lipids, Immune System and Interleukins in Cardio-Metabolic Diseases. Int J Mol Sci. 2018 Dec 14;19(12):4058. doi: 10.3390/ijms19124058.
-
Bonafè M, Prattichizzo F, Giuliani A, Storci G, Sabbatinelli J, Olivieri F. Inflamm-aging: Why older men are the most susceptible to SARS-CoV-2 complicated outcomes. Cytokine Growth Factor Rev. 2020 Jun;53:33-37. doi: 10.1016/j.cytogfr.2020.04.005.
-
Bourdon JA, Saber AT, Jacobsen NR, Jensen KA, Madsen AM, Lamson JS, Wallin H, Møller P, Loft S, Yauk CL, Vogel UB. Carbon black nanoparticle instillation induces sustained inflammation and genotoxicity in mouse lung and liver. Part Fibre Toxicol. 2012 Feb 2;9:5. doi: 10.1186/1743-8977-9-5.
-
Bousquet J, Cristol JP, Czarlewski W, Anto JM, Martineau A, Haahtela T, Fonseca SC, Iaccarino G, Blain H, Fiocchi A, Canonica GW, Fonseca JA, Vidal A, Choi HJ, Kim HJ, Le Moing V, Reynes J, Sheikh A, Akdis CA, Zuberbier T; ARIA group. Nrf2-interacting nutrients and COVID-19: time for research to develop adaptation strategies. Clin Transl Allergy. 2020 Dec 3;10(1):58. doi: 10.1186/s13601-020-00362-7
-
Bousquet J, Czarlewski W, Zuberbier T, Mullol J, Blain H, Cristol JP, De La Torre R, Le Moing V, Pizarro Lozano N, Bedbrook A, Agache I, Akdis CA, Canonica GW, Cruz AA, Fiocchi A, Fonseca JA, Fonseca S, Gemicioğlu B, Haahtela T, Iaccarino G, Ivancevich JC, Jutel M, Klimek L, Kuna P, Larenas-Linnemann DE, Melén E, Okamoto Y, Papadopoulos NG, Pfaar O, Reynes J, Rolland Y, Rouadi PW, Samolinski B, Sheikh A, Toppila-Salmi S, Valiulis A, Choi HJ, Kim HJ, Anto JM. Spices to Control COVID-19 Symptoms: Yes, but Not Only…. Int Arch Allergy Immunol. 2021a;182(6):489-495. doi: 10.1159/000513538.
-
Bousquet J, Anto JM, Czarlewski W, Haahtela T, Fonseca SC, Iaccarino G, Blain H, Vidal A, Sheikh A, Akdis CA, Zuberbier T; ARIA group. Cabbage and fermented vegetables: From death rate heterogeneity in countries to candidates for mitigation strategies of severe COVID-19. Allergy. 2021b Mar;76(3):735-750. doi: 10.1111/all.14549.
-
Buijsers B, Yanginlar C, Maciej-Hulme ML, de Mast Q, van der Vlag J. Beneficial non-anticoagulant mechanisms underlying heparin treatment of COVID-19 patients. EBioMedicine. 2020 Sep;59:102969. doi: 10.1016/j.ebiom.2020.102969.
-
Caterino M, Gelzo M, Sol S, Fedele R, Annunziata A, Calabrese C, Fiorentino G, D'Abbraccio M, Dell'Isola C, Fusco FM, Parrella R, Fabbrocini G, Gentile I, Andolfo I, Capasso M, Costanzo M, Daniele A, Marchese E, Polito R, Russo R, Missero C, Ruoppolo M, Castaldo G. Dysregulation of lipid metabolism and pathological inflammation in patients with COVID-19. Sci Rep. 2021 Feb 3;11(1):2941. doi: 10.1038/s41598-021-82426-7.
-
Chen S, Yin R, Mutze K, Yu Y, Takenaka S, Königshoff M, Stoeger T. No involvement of alveolar macrophages in the initiation of carbon nanoparticle induced acute lung inflammation in mice. Part Fibre Toxicol. 2016 Jun 21;13(1):33. doi: 10.1186/s12989-016-0144-6.
-
Corsini E, Sangiovanni E, Avogadro A, Galbiati V, Viviani B, Marinovich M, Galli CL, Dell'Agli M, Germolec DR. In vitro characterization of the immunotoxic potential of several perfluorinated compounds (PFCs). Toxicol Appl Pharmacol. 2012 Jan 15;258(2):248-55. doi: 10.1016/j.taap.2011.11.004.
-
Duan Y, Zeng L, Zheng C, Song B, Li F, Kong X, Xu K. Inflammatory Links Between High Fat Diets and Diseases. Front Immunol. 2018 Nov 13;9:2649. doi: 10.3389/fimmu.2018.02649
-
EFSA Panel on Contaminants in the Food Chain (EFSA CONTAM Panel); Schrenk D, Bignami M, Bodin L, Chipman JK, Del Mazo J, Grasl-Kraupp B, Hogstrand C, Hoogenboom LR, Leblanc JC, Nebbia CS, Nielsen E, Ntzani E, Petersen A, Sand S, Vleminckx C, Wallace H, Barregård L, Ceccatelli S, Cravedi JP, Halldorsson TI, Haug LS, Johansson N, Knutsen HK, Rose M, Roudot AC, Van Loveren H, Vollmer G, Mackay K, Riolo F, Schwerdtle T. Risk to human health related to the presence of perfluoroalkyl substances in food. EFSA J. 2020 Sep 17;18(9):e06223. doi: 10.2903/j.efsa.2020.6223.
-
European Medicines Agency. RoActemra. 2021. Available online: https://www.ema.europa.eu/en/medicines/human/EPAR/roactemra (accessed 12 May 2022).
-
Gasse P, Mary C, Guenon I, Noulin N, Charron S, Schnyder-Candrian S, Schnyder B, Akira S, Quesniaux VF, Lagente V, Ryffel B, Couillin I. IL-1R1/MyD88 signaling and the inflammasome are essential in pulmonary inflammation and fibrosis in mice. J Clin Invest. 2007 Dec;117(12):3786-99. doi: 10.1172/JCI32285.
-
Girtsman TA, Beamer CA, Wu N, Buford M, Holian A. IL-1R signalling is critical for regulation of multi-walled carbon nanotubes-induced acute lung inflammation in C57Bl/6 mice. Nanotoxicology. 2014 Feb;8(1):17-27. doi: 10.3109/17435390.2012.744110.
-
Glencross DA, Ho TR, Camiña N, Hawrylowicz CM, Pfeffer PE. Air pollution and its effects on the immune system. Free Radic Biol Med. 2020 May 1;151:56-68. doi: 10.1016/j.freeradbiomed.2020.01.179.
-
Gonçalves J, Juliano AM, Charepe N, Alenquer M, Athayde D, Ferreira F, Archer M, Amorim MJ, Serrano F, Soares H. Secretory IgA and T cells targeting SARS-CoV-2 spike protein are transferred to the breastmilk upon mRNA vaccination. Cell Rep Med. 2021 Dec 21;2(12):100468. doi: 10.1016/j.xcrm.2021.100468.
-
Gou W, Fu Y, Yue L, Chen GD, Cai X, Shuai M, Xu F, Yi X, Chen H, Zhu Y, Xiao ML, Jiang Z, Miao Z, Xiao C, Shen B, Wu X, Zhao H, Ling W, Wang J, Chen YM, Guo T, Zheng JS. Gut microbiota, inflammation, and molecular signatures of host response to infection. J Genet Genomics. 2021 Sep 20;48(9):792-802. doi: 10.1016/j.jgg.2021.04.002.
-
Gouwy M, De Buck M, Pörtner N, Opdenakker G, Proost P, Struyf S, Van Damme J. Serum amyloid A chemoattracts immature dendritic cells and indirectly provokes monocyte chemotaxis by induction of cooperating CC and CXC chemokines. Eur J Immunol. 2015 Jan;45(1):101-12. doi: 10.1002/eji.201444818.
-
Grenga L, Pible O, Miotello G, Culotta K, Ruat S, Roncato MA, Gas F, Bellanger L, Claret PG, Dunyach-Remy C, Laureillard D, Sotto A, Lavigne JP, Armengaud J. Taxonomical and functional changes in COVID-19 faecal microbiome could be related to SARS-CoV-2 faecal load. Environ Microbiol. 2022 Sep;24(9):4299-4316. doi: 10.1111/1462-2920.16028.
-
Gu S, Chen Y, Wu Z, Chen Y, Gao H, Lv L, Guo F, Zhang X, Luo R, Huang C, Lu H, Zheng B, Zhang J, Yan R, Zhang H, Jiang H, Xu Q, Guo J, Gong Y, Tang L, Li L. Alterations of the Gut Microbiota in Patients With Coronavirus Disease 2019 or H1N1 Influenza. Clin Infect Dis. 2020 Dec 17;71(10):2669-2678. doi: 10.1093/cid/ciaa709.
-
Hadrup N, Rahmani F, Jacobsen NR, Saber AT, Jackson P, Bengtson S, Williams A, Wallin H, Halappanavar S, Vogel U. Acute phase response and inflammation following pulmonary exposure to low doses of zinc oxide nanoparticles in mice. Nanotoxicology. 2019 Nov;13(9):1275-1292. doi: 10.1080/17435390.2019.1654004.
-
Halappanavar S, Nikota J, Wu D, Williams A, Yauk CL, Stampfli M. IL-1 receptor regulates microRNA-135b expression in a negative feedback mechanism during cigarette smoke-induced inflammation. J Immunol. 2013 Apr 1;190(7):3679-86. doi: 10.4049/jimmunol.1202456.
-
Han R, Hu M, Zhong Q, Wan C, Liu L, Li F, Zhang F, Ding W. Perfluorooctane sulphonate induces oxidative hepatic damage via mitochondria-dependent and NF-κB/TNF-α-mediated pathway. Chemosphere. 2018 Jan;191:1056-1064. doi: 10.1016/j.chemosphere.2017.08.070.
-
HARRIS H. Role of chemotaxis in inflammation. Physiol Rev. 1954 Jul;34(3):529-62. doi: 10.1152/physrev.1954.34.3.529.
-
Hassan MH, Elsadek AAM, Mahmoud MA, Elsadek BEM. Vitamin D Receptor Gene Polymorphisms and Risk of Knee Osteoarthritis: Possible Correlations with TNF-α, Macrophage Migration Inhibitory Factor, and 25-Hydroxycholecalciferol Status. Biochem Genet. 2022 Apr;60(2):611-628. doi: 10.1007/s10528-021-10116-0.
-
Helming L, Böse J, Ehrchen J, Schiebe S, Frahm T, Geffers R, Probst-Kepper M, Balling R, Lengeling A. 1alpha,25-Dihydroxyvitamin D3 is a potent suppressor of interferon gamma-mediated macrophage activation. Blood. 2005 Dec 15;106(13):4351-8. doi: 10.1182/blood-2005-03-1029.
-
Henry BM, Szergyuk I, de Oliveira MHS, Abosamak MF, Benoit SW, Benoit JL, Lippi G. Alterations in the lipid profile associate with a dysregulated inflammatory, prothrombotic, anti-fibrinolytic state and development of severe acute kidney injury in coronavirus disease 2019 (COVID-19): A study from Cincinnati, USA. Diabetes Metab Syndr. 2021 May-Jun;15(3):863-868. doi: 10.1016/j.dsx.2021.04.011.
-
Ho CC, Chang H, Tsai HT, Tsai MH, Yang CS, Ling YC, Lin P. Quantum dot 705, a cadmium-based nanoparticle, induces persistent inflammation and granuloma formation in the mouse lung. Nanotoxicology. 2013 Feb;7(1):105-15. doi: 10.3109/17435390.2011.635814.
-
Hofman Z, de Maat S, Hack CE, Maas C. Bradykinin: Inflammatory Product of the Coagulation System. Clin Rev Allergy Immunol. 2016 Oct;51(2):152-61. doi: 10.1007/s12016-016-8540-0.
-
Hubler MJ, Kennedy AJ. Role of lipids in the metabolism and activation of immune cells. J Nutr Biochem. 2016 Aug;34:1-7. doi: 10.1016/j.jnutbio.2015.11.002.
-
Husain M, Kyjovska ZO, Bourdon-Lacombe J, Saber AT, Jensen KA, Jacobsen NR, Williams A, Wallin H, Halappanavar S, Vogel U, Yauk CL. Carbon black nanoparticles induce biphasic gene expression changes associated with inflammatory responses in the lungs of C57BL/6 mice following a single intratracheal instillation. Toxicol Appl Pharmacol. 2015 Dec 15;289(3):573-88. doi: 10.1016/j.taap.2015.11.003.
-
Im SS, Yousef L, Blaschitz C, Liu JZ, Edwards RA, Young SG, Raffatellu M, Osborne TF. Linking lipid metabolism to the innate immune response in macrophages through sterol regulatory element binding protein-1a. Cell Metab. 2011 May 4;13(5):540-9. doi: 10.1016/j.cmet.2011.04.001
-
Jia H, Liu Y, Guo D, He W, Zhao L, Xia S. PM2.5-induced pulmonary inflammation via activating of the NLRP3/caspase-1 signaling pathway. Environmental Toxicology, 2021 Mar;36(3):298-307. doi: 10.1002/tox.23035.
-
Jorgensen SCJ, Tse CLY, Burry L, Dresser LD. Baricitinib: A Review of Pharmacology, Safety, and Emerging Clinical Experience in COVID-19. Pharmacotherapy. 2020 Aug;40(8):843-856. doi: 10.1002/phar.2438.
-
Kamata H, Tasaka S, Inoue K, Miyamoto K, Nakano Y, Shinoda H, Kimizuka Y, Fujiwara H, Ishii M, Hasegawa N, Takamiya R, Fujishima S, Takano H, Ishizaka A. Carbon black nanoparticles enhance bleomycin-induced lung inflammatory and fibrotic changes in mice. Exp Biol Med (Maywood). 2011 Mar;236(3):315-24. doi: 10.1258/ebm.2011.010180.
-
Khatri M, Bello D, Martin J, Bello A, Gore R, Demokritou P, et al. Chronic upper airway inflammation and systemic oxidative stress from nanoparticles in photocopier operators: Mechanistic insights. NanoImpact. 2017;5:133-45. doi: https://doi.org/10.1016/j.impact.2017.01.007.
-
Kido T, Tamagawa E, Bai N, Suda K, Yang HH, Li Y, Chiang G, Yatera K, Mukae H, Sin DD, Van Eeden SF. Particulate matter induces translocation of IL-6 from the lung to the systemic circulation. Am J Respir Cell Mol Biol. 2011 Feb;44(2):197-204. doi: 10.1165/rcmb.2009-0427OC.
-
Knoll R, Schultze JL, Schulte-Schrepping J. Monocytes and Macrophages in COVID-19. Front Immunol. 2021 Jul 21;12:720109. doi: 10.3389/fimmu.2021.720109.
-
Kovacs EJ, Boe DM, Boule LA, Curtis BJ. Inflammaging and the Lung. Clin Geriatr Med. 2017 Nov;33(4):459-471. doi: 10.1016/j.cger.2017.06.002.
-
Książek A, Zagrodna A, Bohdanowicz-Pawlak A, Lwow F, Słowińska-Lisowska M. Relationships between Vitamin D and Selected Cytokines and Hemogram Parameters in Professional Football Players-Pilot Study. Int J Environ Res Public Health. 2021 Jul 2;18(13):7124. doi: 10.3390/ijerph18137124.
-
Lee S, Hwang SH, Jeong J, Han Y, Kim SH, Lee DK, Lee HS, Chung ST, Jeong J, Roh C, Huh YS, Cho WS. Nickel oxide nanoparticles can recruit eosinophils in the lungs of rats by the direct release of intracellular eotaxin. Part Fibre Toxicol. 2016 Jun 9;13(1):30. doi: 10.1186/s12989-016-0142-8.
-
Leick M, Azcutia V, Newton G, Luscinskas FW. Leukocyte recruitment in inflammation: basic concepts and new mechanistic insights based on new models and microscopic imaging technologies. Cell Tissue Res. 2014 Mar;355(3):647-56. doi: 10.1007/s00441-014-1809-9.
-
Li R, Guo C, Lin X, Chan TF, Lai KP, Chen J. Integrative omics analyses uncover the mechanism underlying the immunotoxicity of perfluorooctanesulfonate in human lymphocytes. Chemosphere. 2020 Oct;256:127062. doi: 10.1016/j.chemosphere.2020.127062
-
Libby P. Fanning the flames: inflammation in cardiovascular diseases. Cardiovasc Res. 2015 Aug 1;107(3):307-9. doi: 10.1093/cvr/cvv188.
-
Liu W, Zheng W, Cheng L, Li M, Huang J, Bao S, Xu Q, Ma Z. Citrus fruits are rich in flavonoids for immunoregulation and potential targeting ACE2. Nat Prod Bioprospect. 2022 Feb 14;12(1):4. doi: 10.1007/s13659-022-00325-4.
-
Ljungman P, Bellander T, Schneider A, Breitner S, Forastiere F, Hampel R, Illig T, Jacquemin B, Katsouyanni K, von Klot S, Koenig W, Lanki T, Nyberg F, Pekkanen J, Pistelli R, Pitsavos C, Rosenqvist M, Sunyer J, Peters A. Modification of the interleukin-6 response to air pollution by interleukin-6 and fibrinogen polymorphisms. Environ Health Perspect. 2009 Sep;117(9):1373-9. doi: 10.1289/ehp.0800370.
-
Ma J, Li R, Qu G, Liu H, Yan B, Xia T, Liu Y, Liu S. Carbon nanotubes stimulate synovial inflammation by inducing systemic pro-inflammatory cytokines. Nanoscale. 2016 Oct 27;8(42):18070-18086. doi: 10.1039/c6nr06041b.
-
Marchini T, Wolf D, Michel NA, Mauler M, Dufner B, Hoppe N, Beckert J, Jäckel M, Magnani N, Duerschmied D, Tasat D, Alvarez S, Reinöhl J, von Zur Muhlen C, Idzko M, Bode C, Hilgendorf I, Evelson P, Zirlik A. Acute exposure to air pollution particulate matter aggravates experimental myocardial infarction in mice by potentiating cytokine secretion from lung macrophages. Basic Res Cardiol. 2016 Jul;111(4):44. doi: 10.1007/s00395-016-0562-5.
-
Mauvais-Jarvis F, Bairey Merz N, Barnes PJ, Brinton RD, Carrero JJ, DeMeo DL, De Vries GJ, Epperson CN, Govindan R, Klein SL, Lonardo A, Maki PM, McCullough LD, Regitz-Zagrosek V, Regensteiner JG, Rubin JB, Sandberg K, Suzuki A. Sex and gender: modifiers of health, disease, and medicine. Lancet. 2020 Aug 22;396(10250):565-582. doi: 10.1016/S0140-6736(20)31561-0.
-
Morimoto Y, Ogami A, Todoroki M, Yamamoto M, Murakami M, Hirohashi M, Oyabu T, Myojo T, Nishi K, Kadoya C, Yamasaki S, Nagatomo H, Fujita K, Endoh S, Uchida K, Yamamoto K, Kobayashi N, Nakanishi J, Tanaka I. Expression of inflammation-related cytokines following intratracheal instillation of nickel oxide nanoparticles. Nanotoxicology. 2010 Jun;4(2):161-76. doi: 10.3109/17435390903518479
-
Munshi R, Hussein MH, Toraih EA, Elshazli RM, Jardak C, Sultana N, Youssef MR, Omar M, Attia AS, Fawzy MS, Killackey M, Kandil E, Duchesne J. Vitamin D insufficiency as a potential culprit in critical COVID-19 patients. J Med Virol. 2021 Feb;93(2):733-740. doi: 10.1002/jmv.26360.
-
Muscogiuri G, Pugliese G, Barrea L, Savastano S, Colao A. Commentary: Obesity: The "Achilles heel" for COVID-19? Metabolism. 2020 Jul;108:154251. doi: 10.1016/j.metabol.2020.154251.
-
Neveu G, Ziv-Av A, Barouch-Bentov R, Berkerman E, Mulholland J, Einav S. AP-2-associated protein kinase 1 and cyclin G-associated kinase regulate hepatitis C virus entry and are potential drug targets. J Virol. 2015 Apr;89(8):4387-404. doi: 10.1128/JVI.02705-14.
-
Nikota J, Banville A, Goodwin LR, Wu D, Williams A, Yauk CL, Wallin H, Vogel U, Halappanavar S. Stat-6 signaling pathway and not Interleukin-1 mediates multi-walled carbon nanotube-induced lung fibrosis in mice: insights from an adverse outcome pathway framework. Part Fibre Toxicol. 2017 Sep 13;14(1):37. doi: 10.1186/s12989-017-0218-0.
-
Patowary P, Pathak MP, Zaman K, Dwivedi SK, Chattopadhyay P. Innate inflammatory response to acute inhalation exposure of riot control agent oleoresin capsicum in female rats: An interplay between neutrophil mobilization and inflammatory markers. Exp Lung Res. 2020 Apr-May;46(3-4):81-97. doi: 10.1080/01902148.2020.1733709.
-
Petri B, Sanz MJ. Neutrophil chemotaxis. Cell Tissue Res. 2018 Mar;371(3):425-436. doi: 10.1007/s00441-017-2776-8.
-
Porter DW, Ye J, Ma J, Barger M, Robinson VA, Ramsey D, McLaurin J, Khan A, Landsittel D, Teass A, Castranova V. Time course of pulmonary response of rats to inhalation of crystalline silica: NF-kappa B activation, inflammation, cytokine production, and damage. Inhal Toxicol. 2002 Apr;14(4):349-67. doi: 10.1080/08958370252870998.
-
Porter DW, Orandle M, Zheng P, Wu N, Hamilton RF Jr, Holian A, Chen BT, Andrew M, Wolfarth MG, Battelli L, Tsuruoka S, Terrones M, Castranova V. Mouse pulmonary dose- and time course-responses induced by exposure to nitrogen-doped multi-walled carbon nanotubes. Inhal Toxicol. 2020 Jan;32(1):24-38. doi: 10.1080/08958378.2020.1723746.
-
Poulsen SS, Jacobsen NR, Labib S, Wu D, Husain M, Williams A, Bøgelund JP, Andersen O, Købler C, Mølhave K, Kyjovska ZO, Saber AT, Wallin H, Yauk CL, Vogel U, Halappanavar S. Transcriptomic analysis reveals novel mechanistic insight into murine biological responses to multi-walled carbon nanotubes in lungs and cultured lung epithelial cells. PLoS One. 2013 Nov 19;8(11):e80452. doi: 10.1371/journal.pone.0080452.
-
Rahman L, Wu D, Johnston M, William A, Halappanavar S. Toxicogenomics analysis of mouse lung responses following exposure to titanium dioxide nanomaterials reveal their disease potential at high doses. Mutagenesis. 2017 Jan;32(1):59-76. doi: 10.1093/mutage/gew048.
-
Richardson P, Griffin I, Tucker C, Smith D, Oechsle O, Phelan A, Rawling M, Savory E, Stebbing J. Baricitinib as potential treatment for 2019-nCoV acute respiratory disease. Lancet. 2020 Feb 15;395(10223):e30-e31. doi: 10.1016/S0140-6736(20)30304-4.
-
Rodrigues Prestes TR, Rocha NP, Miranda AS, Teixeira AL, Simoes-E-Silva AC. The Anti-Inflammatory Potential of ACE2/Angiotensin-(1-7)/Mas Receptor Axis: Evidence from Basic and Clinical Research. Curr Drug Targets. 2017;18(11):1301-1313. doi: 10.2174/1389450117666160727142401
-
Rowley AH. Understanding SARS-CoV-2-related multisystem inflammatory syndrome in children. Nat Rev Immunol. 2020 Aug;20(8):453-454. doi: 10.1038/s41577-020-0367-5.
-
Schremmer I, Brik A, Weber DG, Rosenkranz N, Rostek A, Loza K, Brüning T, Johnen G, Epple M, Bünger J, Westphal GA. Kinetics of chemotaxis, cytokine, and chemokine release of NR8383 macrophages after exposure to inflammatory and inert granular insoluble particles. Toxicol Lett. 2016 Nov 30;263:68-75. doi: 10.1016/j.toxlet.2016.08.014.
-
Scully EP, Haverfield J, Ursin RL, Tannenbaum C, Klein SL. Considering how biological sex impacts immune responses and COVID-19 outcomes. Nat Rev Immunol. 2020 Jul;20(7):442-447. doi: 10.1038/s41577-020-0348-8.
-
Sencio V, Machelart A, Robil C, Benech N, Hoffmann E, Galbert C, Deryuter L, Heumel S, Hantute-Ghesquier A, Flourens A, Brodin P, Infanti F, Richard V, Dubuisson J, Grangette C, Sulpice T, Wolowczuk I, Pinet F, Prévot V, Belouzard S, Briand F, Duterque-Coquillaud M, Sokol H, Trottein F. Alteration of the gut microbiota following SARS-CoV-2 infection correlates with disease severity in hamsters. Gut Microbes. 2022 Jan-Dec;14(1):2018900. doi: 10.1080/19490976.2021.2018900.
-
Signorini C, Pignatti P, Coccini T. How Do Inflammatory Mediators, Immune Response and Air Pollution Contribute to COVID-19 Disease Severity? A Lesson to Learn. Life (Basel). 2021 Feb 25;11(3):182. doi: 10.3390/life11030182.
-
Singh D, Wasan H, Reeta KH. Heme oxygenase-1 modulation: A potential therapeutic target for COVID-19 and associated complications. Free Radic Biol Med. 2020 Dec;161:263-271. doi: 10.1016/j.freeradbiomed.2020.10.016.
-
Song JA, Park HJ, Yang MJ, Jung KJ, Yang HS, Song CW, Lee K. Polyhexamethyleneguanidine phosphate induces severe lung inflammation, fibrosis, and thymic atrophy. Food Chem Toxicol. 2014 Jul;69:267-75. doi: 10.1016/j.fct.2014.04.027.
-
Sørli JB, Låg M, Ekeren L, Perez-Gil J, Haug LS, Da Silva E, Matrod MN, Gützkow KB, Lindeman B. Per- and polyfluoroalkyl substances (PFASs) modify lung surfactant function and pro-inflammatory responses in human bronchial epithelial cells. Toxicol In Vitro. 2020 Feb;62:104656. doi: 10.1016/j.tiv.2019.104656.
-
Takahashi T, Ellingson MK, Wong P, Israelow B, Lucas C, Klein J, Silva J, Mao T, Oh JE, Tokuyama M, Lu P, Venkataraman A, Park A, Liu F, Meir A, Sun J, Wang EY, Casanovas-Massana A, Wyllie AL, Vogels CBF, Earnest R, Lapidus S, Ott IM, Moore AJ; Yale IMPACT Research Team; Shaw A, Fournier JB, Odio CD, Farhadian S, Dela Cruz C, Grubaugh ND, Schulz WL, Ring AM, Ko AI, Omer SB, Iwasaki A. Sex differences in immune responses that underlie COVID-19 disease outcomes. Nature. 2020 Dec;588(7837):315-320. doi: 10.1038/s41586-020-2700-3.
-
Tian J, Hong Y, Li Z, Yang Z, Lei B, Liu J, Cai Z. Immunometabolism-modulation and immunotoxicity evaluation of perfluorooctanoic acid in macrophage. Ecotoxicol Environ Saf. 2021 Jun 1;215:112128. doi: 10.1016/j.ecoenv.2021.112128.
-
Tsai DH, Amyai N, Marques-Vidal P, Wang JL, Riediker M, Mooser V, Paccaud F, Waeber G, Vollenweider P, Bochud M. Effects of particulate matter on inflammatory markers in the general adult population. Particle and Fibre Toxicolgy. 2012 Jul 6;9:24. doi: 10.1186/1743-8977-9-24
-
Villeneuve DL, Landesmann B, Allavena P, Ashley N, Bal-Price A, Corsini E, Halappanavar S, Hussell T, Laskin D, Lawrence T, Nikolic-Paterson D, Pallardy M, Paini A, Pieters R, Roth R, Tschudi-Monnet F. Representing the Process of Inflammation as Key Events in Adverse Outcome Pathways. Toxicol Sci. 2018 Jun 1;163(2):346-352. doi: 10.1093/toxsci/kfy047.
-
Vinolo MA, Rodrigues HG, Nachbar RT, Curi R. Regulation of inflammation by short chain fatty acids. Nutrients. 2011 Oct;3(10):858-76. doi: 10.3390/nu3100858.
-
Wang G, Zhang X, Liu X, Zheng J, Chen R, Kan H. Ambient fine particulate matter induce toxicity in lung epithelial-endothelial co-culture models. Toxicol Lett. 2019 Feb;301:133-145. doi: 10.1016/j.toxlet.2018.11.010.
-
Westphal GA, Schremmer I, Rostek A, Loza K, Rosenkranz N, Brüning T, Epple M, Bünger J. Particle-induced cell migration assay (PICMA): A new in vitro assay for inflammatory particle effects based on permanent cell lines. Toxicol In Vitro. 2015 Aug;29(5):997-1005. doi: 10.1016/j.tiv.2015.04.005.
-
World Health Organization, 2021. Therapeutics and COVID-19: Living Guideline. WHO/2019-NCoV/Therapeutics/2021.1'. IL-6 Receptor Blockers 2021. Available online: https://www.who.int/publications/i/item/WHO-2019-nCoV-therapeutics-2022.4 (accessed 12 May 2022).
-
Winer S, Chan Y, Paltser G, Truong D, Tsui H, Bahrami J, Dorfman R, Wang Y, Zielenski J, Mastronardi F, Maezawa Y, Drucker DJ, Engleman E, Winer D, Dosch HM. Normalization of obesity-associated insulin resistance through immunotherapy. Nat Med. 2009 Aug;15(8):921-9. doi: 10.1038/nm.2001
-
Yamasaki K, Eeden SFV. Lung Macrophage Phenotypes and Functional Responses: Role in the Pathogenesis of COPD. Int J Mol Sci. 2018 Feb 15;19(2):582. doi: 10.3390/ijms19020582.
-
Yeoh YK, Zuo T, Lui GC, Zhang F, Liu Q, Li AY, Chung AC, Cheung CP, Tso EY, Fung KS, Chan V, Ling L, Joynt G, Hui DS, Chow KM, Ng SSS, Li TC, Ng RW, Yip TC, Wong GL, Chan FK, Wong CK, Chan PK, Ng SC. Gut microbiota composition reflects disease severity and dysfunctional immune responses in patients with COVID-19. Gut. 2021 Apr;70(4):698-706. doi: 10.1136/gutjnl-2020-323020.
-
Yoo JY, Groer M, Dutra SVO, Sarkar A, McSkimming DI. Gut Microbiota and Immune System Interactions. Microorganisms. 2020 Oct 15;8(10):1587. doi: 10.3390/microorganisms8101587.
-
Zhang F, Wan Y, Zuo T, Yeoh YK, Liu Q, Zhang L, Zhan H, Lu W, Xu W, Lui GCY, Li AYL, Cheung CP, Wong CK, Chan PKS, Chan FKL, Ng SC. Prolonged Impairment of Short-Chain Fatty Acid and L-Isoleucine Biosynthesis in Gut Microbiome in Patients With COVID-19. Gastroenterology. 2022 Feb;162(2):548-561.e4. doi: 10.1053/j.gastro.2021.10.013.
-
Zhao J, Gao Z, Tian Z, Xie Y, Xin F, Jiang R, Kan H, Song W. The biological effects of individual-level PM(2.5) exposure on systemic immunity and inflammatory response in traffic policemen. Occup Environ Med. 2013 Jun;70(6):426-31. doi: 10.1136/oemed-2012-100864.
-
Zuo T, Zhang F, Lui GCY, Yeoh YK, Li AYL, Zhan H, Wan Y, Chung ACK, Cheung CP, Chen N, Lai CKC, Chen Z, Tso EYK, Fung KSC, Chan V, Ling L, Joynt G, Hui DSC, Chan FKL, Chan PKS, Ng SC. Alterations in Gut Microbiota of Patients With COVID-19 During Time of Hospitalization. Gastroenterology. 2020 Sep;159(3):944-955.e8. doi: 10.1053/j.gastro.2020.05.048.